L-kynurenine degradation in Burkholderia mallei (strain ATCC 23344)

Class: Amino-acid degradation

Sub-pathway: L-alanine and anthranilate from L-kynurenine
Step 1 of 1: Kynureninase, gene kynU (BMA0352), UniProt Q62M98, EC 3.7.1.3
  L-kynurenine + H2O = anthranilate + L-alanine + H(+) [RHEA:16813]
  3-hydroxy-L-kynurenine + H2O = 3-hydroxyanthranilate + L-alanine + H(+) [RHEA:25143]
  Cofactors: pyridoxal 5'-phosphate
  Evidence for the pathway: by sequence model
